Candidate Homo sapiens genes, from OCR of the figure and alias matching: ATM, 100187907, PAN2, PCNA, HP, ATR, PTEN, JUNB, PML, JUN, TIGAR, PIGS, BAX

Caption: Enriched canonical pathways of the DEGs associated with the p53 signalling pathway identified by IPA, showing gene expression and predicted relationships between top regulated 311 nm UVB DEGs at 6 h and 18 h post-irradiation. Signalling pathway regulation based on the analysis of (A) 755 DEGs at 6 h and (B) 795 DEGs at 18 h respectively. Blue lines between DEGs represent predicted inhibition between genes and orange lines represent predicted activation between DEGs based on our transcriptomic data. Red symbols denote increased gene expression and green gene symbols represent downregulation. Each symbol shape represents a different molecule type. (For interpretation of the references to colour in this figure legend, the reader is referred to the Web version of this article.)
Paper: Therapeutic wavelengths of ultraviolet B radiation activate apoptotic, circadian rhythm, redox signalling and key canonical pathways in psoriatic epidermis. Rachel Addison, et al. Redox Biol. 2021 May;41:101924. PMC8050411, F5
Pathway figure: Enriched canonical pathways of the DEGs associated with the p53 signalling pathway identified by IPA, showing gene expression and predicted relationships between top regulated 311 nm UVB DEGs at 6 h and 18 h post-irradiation
